Published model T_Maritima: Cell Envelope Biosynthesis
Organism: Thermotoga maritima MSB8
11 reactions and 8 genes.
The model file names no subsystems; reactions are grouped by the subsystem or pathway that their identifiers have in BiGG, VMH, KEGG or MetaCyc, so a group may be only a fragment of its pathway.

1. D-alanine-D-alanine ligase (reversible) (ALAALAr), EC 6.3.2.4
   2 D-Alanine + ATP => ADP + D-Alanyl-D-alanine + H+ + Phosphate  (cytoplasm)
   Genes: TM_0259

2. glucosamine-1-phosphate N-acetyltransferase (G1PACT), EC 2.3.1.157, 2.3.1.4
   Acetyl-CoA + D-Glucosamine 1-phosphate => N-Acetyl-D-glucosamine 1-phosphate + CoA + H+  (cytoplasm)
   Genes: TM_1629

3. UDP-N-acetylglucosamine diphosphorylase (UAGDP), EC 2.7.7.23
   N-Acetyl-D-glucosamine 1-phosphate + H+ + UTP => Diphosphate + UDP-N-acetyl-D-glucosamine  (cytoplasm)
   Genes: TM_1629

4. glutamine-fructose-6-phosphate transaminase (GF6PTA), EC 2.6.1.16
   D-Fructose 6-phosphate + L-Glutamine => D-Glucosamine 6-phosphate + L-Glutamate  (cytoplasm)
   Genes: TM_0148

5. glutamate racemase (GLUR), EC 5.1.1.3
   D-Glutamate <=> L-Glutamate  (cytoplasm)

6. myo-inositol 1-phosphatase (MI1PP), EC 3.1.3.25
   H2O + 1D-myo-Inositol 1-phosphate => myo-Inositol + Phosphate  (cytoplasm)
   Genes: TM_1415

7. UDP-N-acetylenolpyruvoylglucosamine reductase (UAPGR), EC 1.3.1.98
   H+ + NADPH + UDP-N-acetyl-3-O-(1-carboxyvinyl)-D-glucosamine => NADP+ + UDP-N-acetylmuramate  (cytoplasm)
   Genes: TM_1714

8. UDP-N-acetylmuramoyl-L-alanine synthetase (UAMAS), EC 6.3.2.8
   L-Alanine + ATP + UDP-N-acetylmuramate => ADP + H+ + Phosphate + UDP-N-acetylmuramoyl-L-alanine  (cytoplasm)
   Genes: TM_0231

9. UDP-N-acetylmuramoyl-L-alanyl-D-glutamate synthetase (UAMAGS), EC 6.3.2.9
   ATP + D-Glutamate + UDP-N-acetylmuramoyl-L-alanine => ADP + H+ + Phosphate + UDP-N-acetylmuramoyl-L-alanyl-D-glutamate  (cytoplasm)
   Genes: TM_0234

10. undecaprenyl-diphosphatase (UDCPDP)
   H2O + Undecaprenyl diphosphate => H+ + Phosphate + Undecaprenyl phosphate  (cytoplasm)

11. UDPglucose 6-dehydrogenase (UDPGD), EC 1.1.1.22
   H2O + 2 NAD+ + UDPglucose => 3 H+ + 2 NADH + UDP-D-glucuronate  (cytoplasm)
   Genes: TM_0583

Genes: TM_0259, TM_1629, TM_0148, TM_1415, TM_0234, TM_0231, TM_1714, TM_0583